Pathway: ethylene biosynthesis via S-adenosyl-L-methionine
Organism: Persea americana (Avocado)

Class: Alkene biosynthesis

Sub-pathway: ethylene from S-adenosyl-L-methionine
Step 2 of 2: 1-aminocyclopropane-1-carboxylate oxidase, gene ACO, UniProt P19464, EC 1.14.17.4
  1-aminocyclopropane-1-carboxylate + L-ascorbate + O2 = ethene + L-dehydroascorbate + hydrogen cyanide + CO2 + 2 H2O [RHEA:23640]
  Cofactors: Fe cation
